Peptidoglycan recycling in Shewanella putrefaciens (strain CN-32 / ATCC BAA-453)

Class: Cell wall biogenesis

Member: Anhydro-N-acetylmuramic acid kinase, gene anmK (Sputcn32_1126), UniProt A4Y4H1, EC 2.7.1.170
  1,6-anhydro-N-acetyl-beta-muramate + ATP + H2O = N-acetyl-D-muramate 6-phosphate + ADP + H(+) [RHEA:24952]
  Evidence for the pathway: by sequence model
